Pathway figure: Transcriptome Sequencing and Analysis for Culm Elongation of the World’s Largest Bamboo (Dendrocalamus sinicus)
Paper: Transcriptome Sequencing and Analysis for Culm Elongation of the World’s Largest Bamboo (Dendrocalamus sinicus). Kai Cui, et al. PLoS One. 2016;11(6):e0157362. PMC4909198, F7
Possible Homo sapiens genes, matched automatically to the figure's text: COMT, C3, CAD

Caption: It was completed according to Baucher et al. (1998) []. All metabolic enzymes predicted in D. sinicus transcriptome were marked with red font. 4CL: 4-coumarate CoA ligase; C3H: Coumarate 3-hdroxylase; C3′H: Coumaroylquinate (coumaroylshikimate) 3′-monooxygenase; C4H: Cinnamate 4-hydroxylase; CAD: Cinnamyl alcohol dehydrogenase; CCoAOMT: Caffeoyl-CoA 3-O-methyltransferase; CCR: Cinnamoyl-CoA reductase; COMT: Caffeic acid 3-O-methyltransferase; F5H: Ferulate 5-hydroxylase; HCT: Hydroxycinnamoyl-CoA: shikimate/quinate hydroxycinnamoyltransferase; PAL: Phenylalanine ammonia lyase; PTAL: Phenylalanine/tyrosine ammonia-lyase; PER: Peroxidase.
